Class: transporter

Ligands:
bongkrek acid (inhibitor, inhibition, non-selective; human)
carboxyatractyloside (inhibitor, inhibition, non-selective; human)

Target: Mitochondrial adenine nucleotide translocator 1
Family: Mitochondrial nucleotide transporter subfamily
Genes: human SLC25A4; mouse Slc25a4; rat Slc25a4